AMP biosynthesis via de novo pathway in Wolbachia sp. subsp. Drosophila simulans (strain wRi)

Class: Purine metabolism

Sub-pathway: AMP from IMP
Step 1 of 2: Adenylosuccinate synthetase, gene purA (WRi_004490), UniProt C0R2U5, EC 6.3.4.4
  IMP + L-aspartate + GTP = N(6)-(1,2-dicarboxyethyl)-AMP + GDP + phosphate + 2 H(+) [RHEA:15753]
  Cofactors: Mg(2+)
  Location: Cytoplasm
  Function: Plays an important role in the de novo pathway of purine nucleotide biosynthesis. Catalyzes the first committed step in the biosynthesis of AMP from IMP.
  Evidence for the pathway: by sequence model
